MiRNA with innate immune cells in cancer
Mapping the function of MicroRNAs as a critical regulator of tumor-immune cell communication in breast cancer and potential treatment strategies. Aimi Syamima Abdul Manap, et al. Front Cell Dev Biol. 2024;12(NA). PMC11079208, F7

Regulation of miRNA with innate immune cells in cancer. In breast cancer, innate immune cells including tumor necrosis factor, transforming growth factor, interleukins and B cells are involved in regulation of miRNA in which their pathways are interrupted by tumor suppressor miRNAs to prevent further tumor metastasis. In contrast, oncogenic MiR-21 is involved in the mechanism by targeting B cell lymphoma, leading to abnormal cell accumulation and suppression of apoptosis

Candidate Homo sapiens genes, from OCR of the figure and alias matching: TNF, MIR17, CXCL8, MIR29A, NFKB1, RELA, RELB, REL, NFKB2, MIR21, FAS, FASN
